# NFIL3 (nuclear factor, interleukin 3 regulated)

Organism: Homo sapiens
Source: HTRIdb
Content: experimentally verified transcription factor binding to human genes, grouped by technique and paper

Electrophoretic Mobility Shift Assay, PMID 8547328 (1):
IL1B
